L-valine biosynthesis in Listeria monocytogenes serovar 1/2a (strain ATCC BAA-679 / EGD-e)

Class: Amino-acid biosynthesis

Sub-pathway: L-valine from pyruvate
Step 2 of 4: Ketol-acid reductoisomerase (NADP(+)), gene ilvC (lmo1986), UniProt Q8Y5S0, EC 1.1.1.86
  (2R)-2,3-dihydroxy-3-methylbutanoate + NADP(+) = (2S)-2-acetolactate + NADPH + H(+) [RHEA:22068]
  (2R,3R)-2,3-dihydroxy-3-methylpentanoate + NADP(+) = (S)-2-ethyl-2-hydroxy-3-oxobutanoate + NADPH + H(+) [RHEA:13493]
  Cofactors: Mg(2+)
  Function: Involved in the biosynthesis of branched-chain amino acids (BCAA). Catalyzes an alkyl-migration followed by a ketol-acid reduction of (S)-2-acetolactate (S2AL) to yield (R)-2,3-dihydroxy-isovalerate. In the isomerase reaction, S2AL is rearranged via a Mg-dependent methyl migration to produce 3-hydroxy-3-methyl-2-ketobutyrate (HMKB). In the reductase reaction, this 2-ketoacid undergoes a metal-dependent reduction by NADPH to yield (R)-2,3-dihydroxy-isovalerate.
  Evidence for the pathway: by sequence model
Step 3 of 4: Dihydroxy-acid dehydratase, gene ilvD (lmo1983), UniProt Q8Y5S2, EC 4.2.1.9
  (2R)-2,3-dihydroxy-3-methylbutanoate => 3-methyl-2-oxobutanoate + H2O [RHEA:24809]
  (2R,3R)-2,3-dihydroxy-3-methylpentanoate => (S)-3-methyl-2-oxopentanoate + H2O [RHEA:27694]
  Cofactors: [2Fe-2S] cluster, Mg(2+)
  Evidence for the pathway: by sequence model
